# (17Z)-3,11-Dioxopregna-4,17(20)-dien-21-oic acid methyl ester
KEGG compound C15267

## Properties
  Formula: C22H28O4
  Exact mass: 356.1988
  Mol weight: 356.4553

## Cross-references
  PubChem: 17396264
  ChEBI: 79769
  NIKKAJI: J2.792.290B
